C1b-C1b:C5a+*-*+C6a:C5a-C5a
KEGG reaction class RC02888 (atom-type changes at the reaction centre, the different atoms and the matched atoms)

Substrate-product pairs:
- Malonyl-CoA / 3-Oxoacyl-CoA
- Malonyl-CoA / Very-long-chain 3-oxoacyl-CoA
- Malonyl-[acyl-carrier protein] / Acetoacetyl-[acp]
- Malonyl-[acyl-carrier protein] / 3-Oxohexanoyl-[acp]
- Malonyl-[acyl-carrier protein] / 3-Oxooctanoyl-[acp]
- Malonyl-[acyl-carrier protein] / 3-Oxodecanoyl-[acp]
- Malonyl-[acyl-carrier protein] / 3-Oxododecanoyl-[acp]
- Malonyl-[acyl-carrier protein] / 3-Oxotetradecanoyl-[acp]
- Malonyl-[acyl-carrier protein] / 3-Oxohexadecanoyl-[acp]
- Malonyl-[acyl-carrier protein] / 3-Oxostearoyl-[acp]
- Malonyl-[acyl-carrier protein] / 3-Ketoglutaryl-[acp] methyl ester
- Malonyl-[acyl-carrier protein] / 3-Ketopimeloyl-[acp] methyl ester

Reactions:
- Acetyl-[acyl-carrier protein] + Malonyl-[acyl-carrier protein] <=> Acetoacetyl-[acp] + CO2 + Acyl-carrier protein (R04355)
- Dodecanoyl-[acyl-carrier protein] + Malonyl-[acyl-carrier protein] <=> 3-Oxotetradecanoyl-[acp] + CO2 + Acyl-carrier protein (R04726)
- Butyryl-[acp] + Malonyl-[acyl-carrier protein] <=> 3-Oxohexanoyl-[acp] + CO2 + Acyl-carrier protein (R04952)
- Hexanoyl-[acp] + Malonyl-[acyl-carrier protein] <=> 3-Oxooctanoyl-[acp] + CO2 + Acyl-carrier protein (R04957)
- Octanoyl-[acp] + Malonyl-[acyl-carrier protein] <=> 3-Oxodecanoyl-[acp] + CO2 + Acyl-carrier protein (R04960)
- Decanoyl-[acp] + Malonyl-[acyl-carrier protein] <=> 3-Oxododecanoyl-[acp] + CO2 + Acyl-carrier protein (R04963)
- Tetradecanoyl-[acp] + Malonyl-[acyl-carrier protein] <=> 3-Oxohexadecanoyl-[acp] + CO2 + Acyl-carrier protein (R04968)
- Hexadecanoyl-[acp] + Malonyl-[acyl-carrier protein] <=> 3-Oxostearoyl-[acp] + Acyl-carrier protein + CO2 (R07762)
- Malonyl-CoA + Acyl-CoA <=> 3-Oxoacyl-CoA + CoA + CO2 (R09419)
- Malonyl-[acp] methyl ester + Malonyl-[acyl-carrier protein] <=> 3-Ketoglutaryl-[acp] methyl ester + CO2 + Acyl-carrier protein (R10115)
- Glutaryl-[acp] methyl ester + Malonyl-[acyl-carrier protein] <=> 3-Ketopimeloyl-[acp] methyl ester + CO2 + Acyl-carrier protein (R10119)
- Acetyl-CoA + Malonyl-[acyl-carrier protein] <=> Acetoacetyl-[acp] + CoA + CO2 (R10707)
- Very-long-chain acyl-CoA + Malonyl-CoA <=> Very-long-chain 3-oxoacyl-CoA + CO2 + CoA (R10825)
- Lauroyl-CoA + Malonyl-[acyl-carrier protein] <=> 3-Oxotetradecanoyl-[acp] + CoA + CO2 (R12735)

Pathways:
- Fatty acid biosynthesis (rn00061)
- Fatty acid elongation (rn00062)
- Mycolic acid biosynthesis (rn00074)
- Biotin metabolism (rn00780)
- Metabolic pathways (rn01100)
- Biosynthesis of secondary metabolites (rn01110)
- Fatty acid metabolism (rn01212)
- Biosynthesis of cofactors (rn01240)

Orthologs:
- 3-oxoacyl-[acyl-carrier-protein] synthase I [EC:2.3.1.41] (K00647)
- 3-oxoacyl-[acyl-carrier-protein] synthase III [EC:2.3.1.180] (K00648)
- fatty acid synthase, animal type [EC:2.3.1.85] (K00665)
- fatty acid synthase subunit alpha, fungi type [EC:2.3.1.86] (K00667)
- 3-oxoacyl-[acyl-carrier-protein] synthase II [EC:2.3.1.179] (K09458)
- elongation of very long chain fatty acids protein 6 [EC:2.3.1.199] (K10203)
- elongation of very long chain fatty acids protein 2 [EC:2.3.1.199] (K10205)
- elongation of very long chain fatty acids protein 5 [EC:2.3.1.199] (K10244)
- fatty acid elongase 2 [EC:2.3.1.199] (K10245)
- fatty acid elongase 3 [EC:2.3.1.199] (K10246)
- elongation of very long chain fatty acids protein 1 [EC:2.3.1.199] (K10247)
- elongation of very long chain fatty acids protein 3 [EC:2.3.1.199] (K10248)
- elongation of very long chain fatty acids protein 4 [EC:2.3.1.199] (K10249)
- elongation of very long chain fatty acids protein 7 [EC:2.3.1.199] (K10250)
- fatty acid synthase, bacteria type [EC:2.3.1.-] (K11533)
- mycobacterial beta-ketoacyl-[acyl-carrier protein] synthase III [EC:2.3.1.301] (K11608)
- meromycolic acid 3-oxoacyl-[acyl-carrier protein] synthase I [EC:2.3.1.293] (K11609)
- 3-ketoacyl-CoA synthase [EC:2.3.1.199] (K15397)
- acetoacetyl-[acyl-carrier protein] synthase [EC:2.3.1.180] (K18473)
- meromycolic acid 3-oxoacyl-[acyl-carrier protein] synthase II [EC:2.3.1.294] (K27070)
